MNXR162437: S adenosylmethioninetRNA ribosyltransferase isomerase trnaasp

Reaction: TRNA Asp preQ1 modified (MNXM1094309) + S-adenosyl-L-methionine (MNXM1363767) = Trnaasp epoxyqueuosine34 (MNXM1094311) + adenine (MNXM168) + L-methionine (MNXM738804)
Not balanced or not checked.

The same reaction in each source database:
- BiGG QUEA3 (S adenosylmethioninetRNA ribosyltransferase isomerase trnaasp): Adenine + 2 H+ + L-Methionine + Trnaasp epoxyqueuosine34 = S-Adenosyl-L-methionine + TRNA Asp  preQ1 modified
